Cytochrome b5 (gene CYB5A, UniProt P00171, BMDBP01496)

Organism: Bos taurus
Type: enzyme
General function: Involved in heme binding
Specific function: Cytochrome b5 is a membrane bound hemoprotein which function as an electron carrier for several membrane bound oxygenases.

Associated metabolites:
Iron; Heme